Organism: Exiguobacterium sp. (strain ATCC BAA-1283 / AT1b)

Member: Thymidylate synthase, gene thyA (EAT1b_0141), UniProt C4L1C9, EC 2.1.1.45
  dUMP + (6R)-5,10-methylene-5,6,7,8-tetrahydrofolate = 7,8-dihydrofolate + dTMP [RHEA:12104]
  Location: Cytoplasm
  Evidence for the pathway: by sequence model

Pathway: dTTP biosynthesis (pyrimidine metabolism) in Exiguobacterium sp. (strain ATCC BAA-1283 / AT1b).
